Cnga3 (MGI:MGI:1341818)
GO-CAM causal activity model. Organism: Mus musculus.

Annotated activities:
- Cnga3 has intracellularly cyclic nucleotide-activated monoatomic cation channel activity [PMID 10662822]
- Cnga3 acts causally upstream of or within retinal cone cell development (results in development of retina) [PMID 21052544]
- Cnga3 has protein binding; input Cngb3 [PMID 10662822]
Other statements:
- Cnga3 (located in photoreceptor outer segment (part of retinal cone cell)) [PMID 10813773]
- Cnga3 (located in photoreceptor outer segment) [PMID 15634774]
- Cnga3 (located in plasma membrane (part of retinal cone cell)) [PMID 10813773]